Possible Homo sapiens genes, matched automatically to the figure's text: C3, C4A, C4B, C2, CR1, C5, C7, C6, C9, CD59, VTN, IMPACT, CFHR1

Caption: Antibody therapy activates complement through the classical pathway, with subsequent amplification through the alternative pathway, and complement regulators (red text) act on many levels. The components that impact mAb anti-tumor activity (circled in blue) have complex effects, and a summary is given below.C1active: Promotes mAb induced CDC [, , ].C3: Inhibits T cell proliferation through CR1 signaling [].C3b: Prevents ADCC by disrupting mAb interaction with FcγR [].C3a and C5a: Promotes CDC, but Induces inflammatory (and possibly tumor-permissive) microenvironment [–, ].DAF (CD55), MCP (CD46), and CD59: Prevent CDC, but may also directly block ADCC [–, , –].
Paper: Complement in Monoclonal Antibody Therapy of Cancer. Laura M. Rogers, et al. Immunol Res. ;59(0):203-210. PMC4381956, F1
Pathway figure: Complement in Monoclonal Antibody Therapy of Cancer
